Reaction: CTP + (2-Aminoethyl)phosphonate <-> Diphosphate + CMP-2-aminoethylphosphonate (SABIO-RK)